Phenobarbital
Canis lupus familiaris, Comparative Toxicogenomics Database, MeSH D010634

Phenobarbital results in decreased expression of mRNA:
- ACAA1, ACAA2, ACOX2, CPT1A, CYP1A2, CYP2A13, CYP2E1, CYP4A11, EHHADH, GSTA4, GSTM1, GSTM5, GSTT1, GSTT2, GSTT3, HADH, MGST3 (PMID 19952500)

Phenobarbital results in decreased expression of protein:
- AGXT, AHCY, ASL, ASS1, BHMT, CA3, GOT1, HPD, IDH1, PAH, PRDX6, SEC14L3, SEC14L4, SELENBP1, UROC1 (PMID 19952500)

Phenobarbital results in increased expression of protein:
- CRYZ, CYP2B6, CYP3A12, FTCD, GSTA3, HSPA5, PDIA3, UGDH, UGT2B4 (PMID 19952500)

Phenobarbital results in increased expression of mRNA:
- CYP3A26, CYP3A4, GSTO1, MGST1, MGST2 (PMID 19952500)

Interactions in context:
- SOD1 protein affects the susceptibility to Phenobarbital (PMID 6333936)

Effects on cell and tissue processes:
- [Polychlorinated Biphenyls co-treated with Phenobarbital] affects asparagine biosynthetic process, in Brain (PMID 31195005)
- [[Polychlorinated Biphenyls co-treated with Phenobarbital] affects asparagine biosynthetic process] which results in decreased abundance of Asparagine, in Brain (PMID 31195005)
- [Polychlorinated Biphenyls co-treated with Phenobarbital] affects citrulline biosynthetic process, in Brain (PMID 31195005)
- [[Polychlorinated Biphenyls co-treated with Phenobarbital] affects citrulline biosynthetic process] which results in decreased abundance of Citrulline, in Brain (PMID 31195005)
- [Polychlorinated Biphenyls co-treated with Phenobarbital] affects isoleucine biosynthetic process, in Brain (PMID 31195005)
- [[Polychlorinated Biphenyls co-treated with Phenobarbital] affects isoleucine biosynthetic process] which results in increased abundance of Isoleucine, in Brain (PMID 31195005)
- [Polychlorinated Biphenyls co-treated with Phenobarbital] affects lysine biosynthetic process, in Brain (PMID 31195005)
- [[Polychlorinated Biphenyls co-treated with Phenobarbital] affects lysine biosynthetic process] which results in increased abundance of Lysine, in Brain (PMID 31195005)
- [Polychlorinated Biphenyls co-treated with Phenobarbital] affects ornithine biosynthetic process, in Brain (PMID 31195005)
- [[Polychlorinated Biphenyls co-treated with Phenobarbital] affects ornithine biosynthetic process] which results in decreased abundance of Ornithine, in Brain (PMID 31195005)
- [Polychlorinated Biphenyls co-treated with Phenobarbital] affects proline biosynthetic process, in Brain (PMID 31195005)
- [[Polychlorinated Biphenyls co-treated with Phenobarbital] affects proline biosynthetic process] which results in decreased abundance of Proline, in Brain (PMID 31195005)
- Phenobarbital inhibits the reaction [Cocaine results in increased regulation of blood pressure], in Cardiovascular System (PMID 2306813)
- Phenobarbital inhibits the reaction [Phenylephrine results in increased regulation of blood pressure], in Arteries (PMID 2216612)
- Phenobarbital inhibits the reaction [Cocaine results in increased regulation of heart rate], in Cardiovascular System (PMID 2306813)
- [Polychlorinated Biphenyls co-treated with Phenobarbital] affects uracil biosynthetic process, in Brain (PMID 31195005)
- [[Polychlorinated Biphenyls co-treated with Phenobarbital] affects uracil biosynthetic process] which results in decreased abundance of Uracil, in Brain (PMID 31195005)
- [Polychlorinated Biphenyls co-treated with Phenobarbital] affects urate biosynthetic process, in Brain (PMID 31195005)
- [[Polychlorinated Biphenyls co-treated with Phenobarbital] affects urate biosynthetic process] which results in increased abundance of Uric Acid, in Brain (PMID 31195005)
- [Polychlorinated Biphenyls co-treated with Phenobarbital] affects urea cycle, in Brain (PMID 31195005)
- [[Polychlorinated Biphenyls co-treated with Phenobarbital] affects urea cycle] which results in decreased abundance of Urea, in Brain (PMID 31195005)
- [Polychlorinated Biphenyls co-treated with Phenobarbital] affects uridine biosynthetic process, in Brain (PMID 31195005)
- [[Polychlorinated Biphenyls co-treated with Phenobarbital] affects uridine biosynthetic process] which results in decreased abundance of Uridine, in Brain (PMID 31195005)
